SLC7A1 transporter for L-arginine (Human)
GO-CAM causal activity model. Organism: Homo sapiens.

Activities:
1. L-arginine transmembrane transporter activity, enabled by SLC7A1 [PMID 9174363]
   L-argininium(1+) (located in extracellular region) => L-argininium(1+) (located in cytosol) [PMID 9174363]
   occurs in: plasma membrane [PMID 28112518]
   part of: L-arginine transmembrane transport [PMID 9174363]

Gene products: SLC7A1